Pathway figure: Myc coordinates transcription and translation to enhance transformation and suppress invasiveness
Paper: Myc coordinates transcription and translation to enhance transformation and suppress invasiveness. Ran Elkon, et al. EMBO Rep. 2015 Dec;16(12):1723-1736. PMC4687422, EV2
Automatic matches of the figure's words to Homo sapiens gene names (unchecked): CD4, THBS2, SV2A, THBS1, THBS3, SPP1, HMMR, BCR, COMP, THBS4

Caption: Shown is the KEGG pathway map for ECM‐receptor interactions. Proteins whose encoding genes were assigned to the repressed cluster #2 are colored in red.
